MNXR151795: L-Galactono-1,4-lactone:ferricytochrome-c oxidoreductase

Reaction: L-galactono-1,4-lactone + 2 Cytochrome c3 = 3 H(+) + L-ascorbate + 2 Cytochrome c2
Mass and charge balanced.
Compounds:
- L-galactono-1,4-lactone (MNXM1105119; chebi:17464), C6H10O6, charge 0, SMILES O=C1O[C@H]([C@@H](O)CO)[C@@H](O)[C@@H]1O
- Cytochrome c3 (MNXM731953; seedM:cpd00109), C42H42FeN8O8S2*4, charge -1, SMILES [*]NC(=O)[C@H](CSC(C)C1=C(C)C2=N/C1=C\C1=C(C)C(CCC(=O)[O-])=C3/C=C4\N=C(/C=C5/C(C)=C(C(C)SC[C@H](NC([*])=O)C(=O)N[*])/C(=C/2)N5[Fe+]N13)C(C)=C4CCC(=O)[O-])NC([*])=O
- H(+) (MNXM1; mnx:PROTON), H, charge 1, SMILES [H+]
- L-ascorbate (MNXM727871; chebi:38290), C6H7O6, charge -1, SMILES O=C1O[C@H]([C@@H](O)CO)C([O-])=C1O
- Cytochrome c2 (MNXM731962; seedM:cpd00110), C42H42FeN8O8S2*4, charge -2, SMILES [*]NC(=O)[C@H](CSC(C)C1=C(C)C2=N/C1=C\C1=C(C)C(CCC(=O)[O-])=C3/C=C4\N=C(/C=C5/C(C)=C(C(C)SC[C@H](NC([*])=O)C(=O)N[*])/C(=C/2)N5[Fe]N13)C(C)=C4CCC(=O)[O-])NC([*])=O
EC numbers: 1.3.2.3 (L-galactonolactone dehydrogenase)

The same reaction in each source database:
- ModelSEED rxn00443 (L-Galactono-1,4-lactone:ferricytochrome-c oxidoreductase; R00640): 2 Cytochrome c3+ + L-Galactono-1,4-lactone = L-Ascorbate + 3 H+ + 2 Cytochrome c2+
